BRD7 (bromodomain containing 7)
Homo sapiens, OmniPath curated transcription factor targets

Targets, with the resources that list them (3):
- BRD2 (bromodomain containing 2): CollecTRI, SIGNOR, TRRUST; PMID 12600283
- BRD3 (bromodomain containing 3): CollecTRI, SIGNOR, TRRUST; PMID 12600283
- E2F3 (E2F transcription factor 3): CollecTRI, TRRUST; PMID 15137061, 16475162
